Pathway figure: PI3K pathway in human disease
Paper: The PI3K pathway in human disease. David A. Fruman, et al. Cell. ;170(4):605-635. PMC5726441, Figure 6
Text mining of the figure suggests these Homo sapiens genes: PTEN, IRS1, PDK1, JAK2, SRC, SGK1, MYC, BAD, PIM1

Caption: Adaptive resistance (in green, also labeled “1”) often involves upregulation of upstream regulators, including RTKs (HER3, INSR, IGF-1R), IRS-1, JAK2, or SRC by disruption of negative-feedback loops. Primary or acquired resistance (in red, “2”) can arise by expression or activation of kinases with downstream targets in common with AKT or mTORC1 (SGK1, PDK1, PIM1), constitutive activation of mTORC1 signaling (e.g., due to loss of TSC function), or loss of PTEN expression. Primary or acquired resistance (in orange, “3”) can also arise by PI3K isoform switching; selective inhibition of p110α can lead to substitution by p110β or vice versa. Finally, primary or acquired resistance can also arise by activation of heterologous pathways leading to common endpoints; for instance, MYC-dependent transcriptional activation or ERK activity (in pink, “4”).
